(2E)-2-ethylidene-4-hydroxy-5-methyl-3(2H)-furanone (cpd22600) in ModelSEED biochemistry

formula C7H8O3, charge 0, mass 140.0; SMILES C/C=C1/OC(C)=C(O)C1=O; InChIKey CWXWDRXNERDGHE-HWKANZROSA-N

Synonyms: (2E)-2-ethylidene-4-hydroxy-5-methylfuran-3(2H)-one; EDHMF

MetaCyc CPD-10206; ChEBI 137994

Formed in:
- H+ + Acetaldehyde + 4-hydroxy-5-methyl-3-2H-furanone => H2O + (2E)-2-ethylidene-4-hydroxy-5-methyl-3(2H)-furanone (rxn25665)
Consumed in:
- NADPH + (2E)-2-ethylidene-4-hydroxy-5-methyl-3(2H)-furanone <=> NADP + 2-ethyl-4-hydroxy-2-methyl-3(2H)-furanone (rxn25669)